MNXR171819: reaction in the MetaNetX namespace

Reaction: N-(acetyl)-sphing-4-enine + 1,2-di-(9Z-octadecenoyl)-sn-glycero-3-phosphocholine = (9Z-octadecenoyl)-sn-glycero-3-phosphocholine + 1-(9Z-octadecenoyl)-N-(acetyl)-sphing-4-enine
Not balanced or not checked.

The same reaction in each source database:
- Rhea 62508: 1,2-di-(9Z-octadecenoyl)-sn-glycero-3-phosphocholine + N-(acetyl)-sphing-4-enine = 1-(9Z-octadecenoyl)-N-(acetyl)-sphing-4-enine + (9Z-octadecenoyl)-sn-glycero-3-phosphocholine
